ginsenoside Rg5
Mus musculus, Comparative Toxicogenomics Database, MeSH C572381

Ginsenoside Rg5 results in decreased phosphorylation of protein:
- Akt1, Akt2, Akt3, Mtor, Pik3c3 (PMID 38289222)

Ginsenoside Rg5 results in increased expression of protein:
- Bax, Becn1 (PMID 38289222)

Ginsenoside Rg5 results in increased cleavage of protein:
- Casp9 (PMID 38289222)

Ginsenoside Rg5 results in decreased expression of protein:
- Sqstm1 (PMID 38289222)

Interactions in context:
- [Xiao-Ke-An results in increased abundance of ginsenoside Rg5] which results in decreased activity of DPP4 protein (PMID 32535096)

Effects on cell and tissue processes:
- [ginsenoside Rg5 results in decreased fat cell differentiation] which results in decreased lipid droplet formation, in 3T3-L1 Cells (PMID 32535096)
- [ginsenoside Rg5 affects glycolipid metabolic process] which results in decreased abundance of Cholesterol, in 3T3-L1 Cells (PMID 32535096)
- [ginsenoside Rg5 affects glycolipid metabolic process] which results in decreased abundance of Triglycerides, in 3T3-L1 Cells (PMID 32535096)
- ginsenoside Rg5 results in increased negative regulation of cell population proliferation, in A549 Cells, Lung (PMID 38289222)
- ginsenoside Rg5 results in increased positive regulation of apoptotic process, in A549 Cells, Lung (PMID 38289222)
- ginsenoside Rg5 results in increased positive regulation of autophagy, in A549 Cells, Lung (PMID 38289222)
